Reaction: urate + O2 + H2O = (S)-5-hydroxyisourate + H2O2
Mass and charge balanced.
Compounds:
- urate (MNXM1105965; chebi:17775), C5H4N4O3, charge 0, SMILES O=C1NC(=O)C2=C(N1)NC(=O)N2
- O2 (MNXM735438; chebi:15379), O2, charge 0, SMILES O=O
- H2O (WATER; mnx:WATER), H2O, charge 0, SMILES [H]O[H]
- (S)-5-hydroxyisourate (MNXM1137; metacycM:5-HYDROXYISOURATE), C5H4N4O4, charge 0, SMILES O=C1N=C2NC(=O)N[C@@]2(O)C(=O)N1
- H2O2 (MNXM732620; chebi:16240), H2O2, charge 0, SMILES [H]OO[H]

The same reaction in each source database:
- BiGG: Hydrogen peroxide + 5-Hydroxyisourate = H2O H2O + O2 O2 + Urate C5H4N4O3
- BiGG: Hydrogen peroxide + H+ + 5-Hydroxyisourate = H2O H2O + O2 O2 + Urate C5H4N4O3
- BiGG: H+ + Hydrogen peroxide + 5-Hydroxyisourate = H2O H2O + O2 O2 + Urate C5H4N4O3
- KEGG: Urate + Oxygen + H2O <=> 5-Hydroxyisourate + Hydrogen peroxide
- MetaCyc: urate + dioxygen + H2O => (S)-5-hydroxyisourate + hydrogen peroxide
- Rhea: urate + O2 + H2O = 5-hydroxyisourate + H2O2
- SABIO-RK: H2O + O2 + Urate = H2O2 + 5-Hydroxyisourate
- ModelSEED: H2O + O2 + Urate = H2O2 + 5-Hydroxyisourate
- VMH: Water + O2 + Urate => Hydrogen peroxide + 5-Hydroxyisourate
- VMH: O2 + Water + Urate => Hydrogen peroxide + 5-Hydroxyisourate

Names: Urate:Oxygen Oxidoreductase; Urate oxidase; urate:oxygen oxidoreductase; Urate:oxygen oxidoreductase; R02106; factor-independent urate hydroxylase; urate oxidase; uric acid oxidase; uricase; uricase II; URATE-OXIDASE-RXN.e; URATE-OXIDASE-RXN.x; URATE-OXIDASE-RXN; reac_1386; R_URO; factor independent urate hydroxylase
EC numbers: 1.7.3.3 (factor independent urate hydroxylase)
Source identifiers: BiGG HMR_6611, BiGG URAOX, BiGG URO, BiGG URO_c, KEGG R02106, MetaCyc URATE-OXIDASE-RXN, Rhea 21368, SABIO-RK 197, ModelSEED rxn01523, ModelSEED rxn27425, ModelSEED rxn27426, ModelSEED rxn31100, ModelSEED rxn35447, VMH HMR_6611, VMH URAOXi
MetaNetX MNXR146721
